Lead (part 4 of 6)
Mus musculus, Comparative Toxicogenomics Database, MeSH D007854

- [[lead chloride results in increased abundance of Lead] which co-treated with methylmercuric chloride] results in increased apoptotic process, in Hippocampus, Neurons, Cell Line (PMID 32179164)
- mitoquinone inhibits the reaction [[cupric chloride results in increased abundance of Copper] promotes the reaction [[lead acetate results in increased abundance of Lead] which results in increased apoptotic process]], in Neurons, Cell Line, Transformed (PMID 40010429)
- tetrathiomolybdate inhibits the reaction [[cupric chloride results in increased abundance of Copper] promotes the reaction [[lead acetate results in increased abundance of Lead] which results in increased apoptotic process]], in Neurons, Cell Line, Transformed (PMID 40010429)
- Dietary Fats promotes the reaction [Lead results in increased astrocyte activation], in Hippocampus (PMID 34742682)
- Dietary Fats promotes the reaction [[Lead results in increased astrocyte activation] which results in increased expression of GFAP protein], in Hippocampus (PMID 34742682)
- Lead promotes the reaction [Dietary Fats results in increased astrocyte activation], in Hippocampus (PMID 34742682)
- Lead promotes the reaction [[Dietary Fats results in increased astrocyte activation] which results in increased expression of GFAP protein], in Hippocampus (PMID 34742682)
- Lead results in increased astrocyte activation, in Hippocampus (PMID 34742682)
- [Lead results in increased astrocyte activation] which results in increased expression of GFAP protein, in Hippocampus (PMID 34742682)
- Tretinoin inhibits the reaction [Dietary Fats promotes the reaction [Lead results in increased astrocyte activation]], in Hippocampus (PMID 34742682)
- Tretinoin inhibits the reaction [Dietary Fats promotes the reaction [[Lead results in increased astrocyte activation] which results in increased expression of GFAP protein]], in Hippocampus (PMID 34742682)
- Tretinoin inhibits the reaction [Lead promotes the reaction [Dietary Fats results in increased astrocyte activation]], in Hippocampus (PMID 34742682)
- Tretinoin inhibits the reaction [Lead promotes the reaction [[Dietary Fats results in increased astrocyte activation] which results in increased expression of GFAP protein]], in Hippocampus (PMID 34742682)
- [lead chloride results in increased abundance of Lead] which results in decreased ATP biosynthetic process, in Testis, Mitochondria (PMID 31647946)
- [lead acetate results in increased abundance of Lead] which affects ATP metabolic process, in Testis (PMID 34508822)
- [lead acetate results in increased abundance of Lead] which affects ATP metabolic process, in Spermatozoa (PMID 36484981)
- [[lead acetate results in increased abundance of Lead] which affects ATP metabolic process] which results in decreased abundance of Adenosine Triphosphate, in Testis (PMID 34508822)
- [[lead acetate results in increased abundance of Lead] which affects ATP metabolic process] which results in decreased abundance of Adenosine Triphosphate, in Spermatozoa (PMID 36484981)
- [lead nitrate results in increased abundance of Lead] which affects ATP metabolic process, in Insulin-Secreting Cells, Cells, Cultured (PMID 33038468)
- [[lead nitrate results in increased abundance of Lead] which affects ATP metabolic process] which results in decreased abundance of Adenosine Triphosphate, in Insulin-Secreting Cells, Cells, Cultured (PMID 33038468)
- Taurine inhibits the reaction [[[lead acetate results in increased abundance of Lead] which affects ATP metabolic process] which results in decreased abundance of Adenosine Triphosphate], in Spermatozoa (PMID 36484981)
- [Zinc Acetate results in increased abundance of Zinc] inhibits the reaction [[[lead acetate results in increased abundance of Lead] which affects ATP metabolic process] which results in decreased abundance of Adenosine Triphosphate], in Testis (PMID 34508822)
- Lead affects bone development, in Femur (PMID 26518054)
- Lead affects bone development, in Tibia (PMID 26518054)
- icaritin inhibits the reaction [[lead nitrate results in increased abundance of Lead] inhibits the reaction [[Ascorbic Acid co-treated with beta-glycerophosphoric acid] results in increased bone mineralization]], in Bone and Bones, Cell Line (PMID 30731080)
- [lead nitrate results in increased abundance of Lead] inhibits the reaction [[Ascorbic Acid co-treated with beta-glycerophosphoric acid] results in increased bone mineralization], in Bone and Bones, Cell Line (PMID 30731080)
- [[lead acetate results in increased abundance of Lead] co-treated with [sodium arsenite results in increased abundance of Arsenic]] results in decreased cell migration, in Sertoli Cells, Cell Line, Transformed (PMID 38157908)
- [lead acetate results in increased abundance of Lead] which affects cell morphogenesis, in Sperm Head (PMID 32142724)
- Lead results in increased cell population proliferation, in Leydig Cells (PMID 29549816)
- Lead results in increased cell population proliferation, in Intestines, Adult Stem Cells, Organoids (PMID 38563870)
- [lead acetate results in increased abundance of Lead] which results in increased cell quiescence, in Hematopoietic Stem Cells (PMID 37436718)
- [[lead acetate results in increased abundance of Lead] which results in increased negative regulation of canonical Wnt signaling pathway] which results in increased cell quiescence, in Bone Marrow, Hematopoietic Stem Cells (PMID 37436718)
- [[Lead co-treated with IFNG protein] results in increased negative regulation of hematopoietic stem cell proliferation] which results in increased cell quiescence, in Bone Marrow, Macrophages, Hematopoietic Stem Cells (PMID 33483752)
- [lead acetate results in increased abundance of Lead] which affects cellular calcium ion homeostasis, in Kidney Tubules, Collecting, Cell Line, Transformed (PMID 39153536)
- [[lead acetate results in increased abundance of Lead] which affects cellular calcium ion homeostasis] which results in increased abundance of Calcium, in Kidney Tubules, Collecting, Cell Line, Transformed, Intracellular Space (PMID 39153536)
- Oxalic Acid affects the reaction [[[lead acetate results in increased abundance of Lead] which affects cellular calcium ion homeostasis] which results in increased abundance of Calcium], in Kidney Tubules, Collecting, Cell Line, Transformed, Intracellular Space (PMID 39153536)
- [Oxalic Acid affects the reaction [[[lead acetate results in increased abundance of Lead] which affects cellular calcium ion homeostasis] which results in increased abundance of Calcium]] which results in increased secretion of Calcium Oxalate, in Kidney Tubules, Collecting, Cell Line, Transformed, Extracellular Fluid (PMID 39153536)
- Thapsigargin inhibits the reaction [[Oxalic Acid affects the reaction [[[lead acetate results in increased abundance of Lead] which affects cellular calcium ion homeostasis] which results in increased abundance of Calcium]] which results in increased secretion of Calcium Oxalate], in Kidney Tubules, Collecting, Cell Line, Transformed, Extracellular Fluid (PMID 39153536)
- [cupric chloride results in increased abundance of Copper] promotes the reaction [[[lead acetate results in increased abundance of Lead] which affects cellular copper ion homeostasis] which results in increased abundance of Copper], in Neurons, Cell Line, Transformed (PMID 40010429)
- [lead acetate results in increased abundance of Lead] promotes the reaction [[[cupric chloride results in increased abundance of Copper] which affects cellular copper ion homeostasis] which results in increased abundance of Copper], in Neurons, Cell Line, Transformed (PMID 40010429)
- [lead acetate results in increased abundance of Lead] which affects cellular copper ion homeostasis, in Neurons, Cell Line, Transformed (PMID 40010429)
- [[lead acetate results in increased abundance of Lead] which affects cellular copper ion homeostasis] which results in increased abundance of Copper, in Neurons, Cell Line, Transformed (PMID 40010429)
- [Copper co-treated with Lead co-treated with Cadmium co-treated with Zinc co-treated with Mercury co-treated with Chromium co-treated with Manganese co-treated with Nickel] results in decreased cellular metabolic process, in Epidermis, Cell Line (PMID 28035397)
- [[lead acetate results in increased abundance of Lead] co-treated with [cupric chloride results in increased abundance of Copper]] results in decreased cellular metabolic process, in Neurons, Cell Line, Transformed (PMID 40010429)
- [lead acetate results in increased abundance of Lead] which results in decreased cellular metabolic process, in Epididymis, Spermatozoa (PMID 32142724, 34508822)
- [lead acetate results in increased abundance of Lead] which results in decreased cellular metabolic process, in Hippocampus, Neurons, Cell Line (PMID 32344020)
- [lead acetate results in increased abundance of Lead] which results in decreased cellular metabolic process, in Spermatozoa (PMID 36484981)
- [lead acetate results in increased abundance of Lead] which results in decreased cellular metabolic process, in Sertoli Cells, Cell Line, Transformed (PMID 38157908)
- MIR106B mRNA affects the reaction [[lead acetate results in increased abundance of Lead] which results in decreased cellular metabolic process], in Hippocampus, Neurons, Cell Line (PMID 32344020)
- Taurine inhibits the reaction [[lead acetate results in increased abundance of Lead] which results in decreased cellular metabolic process], in Spermatozoa (PMID 36484981)
- XIAP protein affects the reaction [MIR106B mRNA affects the reaction [[lead acetate results in increased abundance of Lead] which results in decreased cellular metabolic process]], in Hippocampus, Neurons, Cell Line (PMID 32344020)
- [Zinc Acetate results in increased abundance of Zinc] inhibits the reaction [[lead acetate results in increased abundance of Lead] which results in decreased cellular metabolic process], in Epididymis, Spermatozoa (PMID 34508822)
- [lead nitrate results in increased abundance of Lead] which results in decreased cellular respiration, in Insulin-Secreting Cells, Cells, Cultured (PMID 33038468)
- [lead acetate results in increased abundance of Lead] which results in increased cellular response to DNA damage stimulus, in Spermatozoa (PMID 32142724)
- [lead acetate results in increased abundance of Lead] which results in increased cellular response to DNA damage stimulus, in Epididymis, Spermatozoa (PMID 34508822)
- [Zinc Acetate results in increased abundance of Zinc] inhibits the reaction [[lead acetate results in increased abundance of Lead] which results in increased cellular response to DNA damage stimulus], in Epididymis, Spermatozoa (PMID 34508822)
- [Arsenic co-treated with Cadmium co-treated with Lead] affects cellular response to gamma radiation, in 3T3 Cells (PMID 31769258)
- [[Arsenic co-treated with Cadmium co-treated with Lead] affects cellular response to gamma radiation] which affects DNA repair, in 3T3 Cells (PMID 31769258)
- [lead acetate results in increased abundance of Lead] which results in increased cellular response to lead ion, in Hippocampus (PMID 32458983)
- [[lead acetate results in increased abundance of Lead] which results in increased cellular response to oxidative stress] which results in increased abundance of 8-Hydroxy-2'-Deoxyguanosine, in Hippocampus (PMID 32058320)
- [lead acetate results in increased abundance of Lead] which results in decreased central nervous system myelination, in Lateral Ventricles, Corpus Callosum, Myelin Sheath (PMID 39150886)
- [lead nitrate results in increased abundance of Lead] which results in decreased cytochrome-c oxidase activity, in Insulin-Secreting Cells, Cells, Cultured, Mitochondria (PMID 33038468)
- Lead results in decreased dendritic spine maintenance, in CA1 Region, Hippocampal (PMID 38160928)
- Lead results in decreased dendritic spine maintenance, in Dentate Gyrus (PMID 38160928)
- [lead acetate results in increased abundance of Lead] which results in increased detection of oxidative stress, in Testis (PMID 36484981)
- [lead acetate results in increased abundance of Lead] which results in increased detection of oxidative stress, in Spermatozoa (PMID 36484981)
- [lead acetate results in increased abundance of Lead] which results in increased detection of oxidative stress, in Liver (PMID 38180308)
- [[lead acetate results in increased abundance of Lead] which results in increased detection of oxidative stress] which results in decreased abundance of Glutathione, in Testis (PMID 36484981)
- [[lead acetate results in increased abundance of Lead] which results in increased detection of oxidative stress] which results in decreased abundance of Glutathione, in Spermatozoa (PMID 36484981)
- [[lead acetate results in increased abundance of Lead] which results in increased detection of oxidative stress] which results in increased abundance of Glutathione Disulfide, in Testis (PMID 36484981)
- [[lead acetate results in increased abundance of Lead] which results in increased detection of oxidative stress] which results in increased abundance of Glutathione Disulfide, in Spermatozoa (PMID 36484981)
- [[lead acetate results in increased abundance of Lead] which results in increased detection of oxidative stress] which results in increased abundance of Malondialdehyde, in Liver (PMID 38180308)
- [[lead acetate results in increased abundance of Lead] which results in increased detection of oxidative stress] which results in increased abundance of Reactive Oxygen Species, in Testis (PMID 36484981)
- [[lead acetate results in increased abundance of Lead] which results in increased detection of oxidative stress] which results in increased abundance of Reactive Oxygen Species, in Spermatozoa (PMID 36484981)
- [[lead acetate results in increased abundance of Lead] which results in increased detection of oxidative stress] which results in increased abundance of Thiobarbituric Acid Reactive Substances, in Testis (PMID 36484981)
- [[lead acetate results in increased abundance of Lead] which results in increased detection of oxidative stress] which results in increased abundance of Thiobarbituric Acid Reactive Substances, in Spermatozoa (PMID 36484981)
- [[lead acetate results in increased abundance of Lead] which results in increased detection of oxidative stress] which results in increased protein oxidation, in Testis (PMID 36484981)
- [[lead acetate results in increased abundance of Lead] which results in increased detection of oxidative stress] which results in increased protein oxidation, in Spermatozoa (PMID 36484981)
- Lead results in increased detection of oxidative stress, in Podocytes (PMID 32678766)
- [Lead results in increased detection of oxidative stress] which results in increased abundance of Malondialdehyde, in Podocytes (PMID 32678766)
- [[Microplastics results in increased abundance of [Polyvinyl Chloride co-treated with Polyethylene]] co-treated with [lead acetate results in increased abundance of Lead]] results in increased detection of oxidative stress, in Liver (PMID 38180308)
- [[[Microplastics results in increased abundance of [Polyvinyl Chloride co-treated with Polyethylene]] co-treated with [lead acetate results in increased abundance of Lead]] results in increased detection of oxidative stress] which results in increased abundance of Malondialdehyde, in Liver (PMID 38180308)
- [Microplastics results in increased abundance of [Polyvinyl Chloride co-treated with Polyethylene]] promotes the reaction [[[lead acetate results in increased abundance of Lead] which results in increased detection of oxidative stress] which results in increased abundance of Malondialdehyde], in Liver (PMID 38180308)
- Taurine inhibits the reaction [[[lead acetate results in increased abundance of Lead] which results in increased detection of oxidative stress] which results in decreased abundance of Glutathione], in Testis (PMID 36484981)
- Taurine inhibits the reaction [[[lead acetate results in increased abundance of Lead] which results in increased detection of oxidative stress] which results in decreased abundance of Glutathione], in Spermatozoa (PMID 36484981)
- Taurine inhibits the reaction [[[lead acetate results in increased abundance of Lead] which results in increased detection of oxidative stress] which results in increased abundance of Glutathione Disulfide], in Testis (PMID 36484981)
- Taurine inhibits the reaction [[[lead acetate results in increased abundance of Lead] which results in increased detection of oxidative stress] which results in increased abundance of Glutathione Disulfide], in Spermatozoa (PMID 36484981)
- Taurine inhibits the reaction [[[lead acetate results in increased abundance of Lead] which results in increased detection of oxidative stress] which results in increased abundance of Reactive Oxygen Species], in Testis (PMID 36484981)
- Taurine inhibits the reaction [[[lead acetate results in increased abundance of Lead] which results in increased detection of oxidative stress] which results in increased abundance of Reactive Oxygen Species], in Spermatozoa (PMID 36484981)
- Taurine inhibits the reaction [[[lead acetate results in increased abundance of Lead] which results in increased detection of oxidative stress] which results in increased abundance of Thiobarbituric Acid Reactive Substances], in Testis (PMID 36484981)
- Taurine inhibits the reaction [[[lead acetate results in increased abundance of Lead] which results in increased detection of oxidative stress] which results in increased abundance of Thiobarbituric Acid Reactive Substances], in Spermatozoa (PMID 36484981)
- Taurine inhibits the reaction [[[lead acetate results in increased abundance of Lead] which results in increased detection of oxidative stress] which results in increased protein oxidation], in Testis (PMID 36484981)
- Taurine inhibits the reaction [[[lead acetate results in increased abundance of Lead] which results in increased detection of oxidative stress] which results in increased protein oxidation], in Spermatozoa (PMID 36484981)
- Lead affects DNA methylation, in Blood (PMID 38833407)
- Lead affects DNA methylation, in Cerebral Cortex (PMID 38833407)
- Lead affects DNA methylation, in Liver (PMID 38833407)
- [Lead affects DNA methylation] which affects the methylation of GNAS 3' UTR, in Cerebral Cortex (PMID 38833407)
- [Lead affects DNA methylation] which affects the methylation of GNAS 5' UTR, in Blood (PMID 38833407)
- [Lead affects DNA methylation] which affects the methylation of GNAS exon, in Blood (PMID 38833407)
- [Lead affects DNA methylation] which affects the methylation of GNAS exon, in Cerebral Cortex (PMID 38833407)
- [Lead affects DNA methylation] which affects the methylation of GNAS gene, in Blood (PMID 38833407)
- [Lead affects DNA methylation] which affects the methylation of GNAS intron, in Cerebral Cortex (PMID 38833407)
- [Lead affects DNA methylation] which affects the methylation of GRB10 5' UTR, in Cerebral Cortex (PMID 38833407)
- [Lead affects DNA methylation] which affects the methylation of GRB10 exon, in Cerebral Cortex (PMID 38833407)
- [Lead affects DNA methylation] which affects the methylation of GRB10 intron, in Blood (PMID 38833407)
- [Lead affects DNA methylation] which affects the methylation of GRB10 intron, in Cerebral Cortex (PMID 38833407)
- [Lead affects DNA methylation] which affects the methylation of GRB10 promoter, in Cerebral Cortex (PMID 38833407)
- [Lead affects DNA methylation] which results in decreased methylation of GNAS promoter, in Blood (PMID 38833407)
- [Lead affects DNA methylation] which results in increased methylation of GNAS 3' UTR, in Liver (PMID 38833407)
- [Lead affects DNA methylation] which results in increased methylation of GNAS 5' UTR, in Liver (PMID 38833407)
- [Lead affects DNA methylation] which results in increased methylation of GNAS exon, in Liver (PMID 38833407)
- [Lead affects DNA methylation] which results in increased methylation of GNAS gene, in Cerebral Cortex (PMID 38833407)
- [Lead affects DNA methylation] which results in increased methylation of GNAS gene, in Liver (PMID 38833407)
- [Lead affects DNA methylation] which results in increased methylation of GNAS intron, in Blood (PMID 38833407)
- [Lead affects DNA methylation] which results in increased methylation of GNAS promoter, in Liver (PMID 38833407)
- [Lead affects DNA methylation] which results in increased methylation of GRB10 5' UTR, in Blood (PMID 38833407)
- [Lead affects DNA methylation] which results in increased methylation of GRB10 exon, in Blood (PMID 38833407)
- [Lead affects DNA methylation] which results in increased methylation of GRB10 intron, in Liver (PMID 38833407)
- [Lead affects DNA methylation] which results in increased methylation of GRB10 promoter, in Liver (PMID 38833407)
- [lead acetate results in increased abundance of Lead] which affects DNA methylation on cytosine, in Heart (PMID 33445541)
- [[lead acetate results in increased abundance of Lead] which affects DNA methylation on cytosine] which results in decreased methylation of CYP26C1 promoter, in Heart (PMID 33445541)
- [[lead acetate results in increased abundance of Lead] which affects DNA methylation on cytosine] which results in decreased methylation of DNAH10 exon, in Heart (PMID 33445541)
- [[lead acetate results in increased abundance of Lead] which affects DNA methylation on cytosine] which results in decreased methylation of ETV4 exon, in Heart (PMID 33445541)
- [[lead acetate results in increased abundance of Lead] which affects DNA methylation on cytosine] which results in decreased methylation of HUWE1 exon, in Heart (PMID 33445541)
- [[lead acetate results in increased abundance of Lead] which affects DNA methylation on cytosine] which results in decreased methylation of NOLC1 promoter, in Heart (PMID 33445541)
- [[lead acetate results in increased abundance of Lead] which affects DNA methylation on cytosine] which results in decreased methylation of PDZRN3 intron, in Heart (PMID 33445541)
- [[lead acetate results in increased abundance of Lead] which affects DNA methylation on cytosine] which results in decreased methylation of PTP4A3 intron, in Heart (PMID 33445541)
- [[lead acetate results in increased abundance of Lead] which affects DNA methylation on cytosine] which results in decreased methylation of SPAG16 intron, in Heart (PMID 33445541)
- [[lead acetate results in increased abundance of Lead] which affects DNA methylation on cytosine] which results in decreased methylation of TBX3OS2 intron, in Heart (PMID 33445541)
- [[lead acetate results in increased abundance of Lead] which affects DNA methylation on cytosine] which results in decreased methylation of ZDHHC14 intron, in Heart (PMID 33445541)
- [[lead acetate results in increased abundance of Lead] which affects DNA methylation on cytosine] which results in increased methylation of CAMKK2 intron, in Heart (PMID 33445541)
- [[lead acetate results in increased abundance of Lead] which affects DNA methylation on cytosine] which results in increased methylation of CRYBG1 intron, in Heart (PMID 33445541)
- [[lead acetate results in increased abundance of Lead] which affects DNA methylation on cytosine] which results in increased methylation of GRIK2 intron, in Heart (PMID 33445541)
- [[lead acetate results in increased abundance of Lead] which affects DNA methylation on cytosine] which results in increased methylation of HDAC7 promoter, in Heart (PMID 33445541)
- [[lead acetate results in increased abundance of Lead] which affects DNA methylation on cytosine] which results in increased methylation of KIF5A intron, in Heart (PMID 33445541)
- [[lead acetate results in increased abundance of Lead] which affects DNA methylation on cytosine] which results in increased methylation of LRCH1 intron, in Heart (PMID 33445541)
- [[lead acetate results in increased abundance of Lead] which affects DNA methylation on cytosine] which results in increased methylation of NRK intron, in Heart (PMID 33445541)
- [[lead acetate results in increased abundance of Lead] which affects DNA methylation on cytosine] which results in increased methylation of OTULIN intron, in Heart (PMID 33445541)
- [[lead acetate results in increased abundance of Lead] which affects DNA methylation on cytosine] which results in increased methylation of PCYT1B intron, in Heart (PMID 33445541)
- [[lead acetate results in increased abundance of Lead] which affects DNA methylation on cytosine] which results in increased methylation of PCYT1B promoter, in Heart (PMID 33445541)
- [[lead acetate results in increased abundance of Lead] which affects DNA methylation on cytosine] which results in increased methylation of PITPNC1 intron, in Heart (PMID 33445541)
- [[lead acetate results in increased abundance of Lead] which affects DNA methylation on cytosine] which results in increased methylation of STAT5B intron, in Heart (PMID 33445541)
- [[lead acetate results in increased abundance of Lead] which affects DNA methylation on cytosine] which results in increased methylation of TNRC6A exon, in Heart (PMID 33445541)
- [[lead acetate results in increased abundance of Lead] which affects DNA methylation on cytosine] which results in increased methylation of TNRC6A intron, in Heart (PMID 33445541)
- [[lead acetate results in increased abundance of Lead] which affects DNA methylation on cytosine] which results in increased methylation of UNC5CL 3' UTR, in Heart (PMID 33445541)
